Curated model of A. baumannii ATCC 19606 (BioModels MODEL2406250008): Fatty acid biosynthesis (tridecanoic acid; c13:0)
Organism: Acinetobacter baumannii ATCC 19606 = CIP 70.34 = JCM 6841
1 reaction and 8 genes.

- Propanoyl-[acyl-carrier protein] + 5 Malonyl-[acyl-carrier protein] + 10 NADPH -> 10 NADP+ + Tridecanoyl-[acyl-carrier protein] + 5 CO2 + 5 Acyl-carrier protein in the cytoplasm. synthesis of tridecanoyl-[acyl-carrier protein] (EC 1.1.1.100, 1.3.1.9, 2.3.1.41, 2.3.1.180, 4.2.1.-), encoded by PROKKA_03462 and PROKKA_00604 and (PROKKA_03267 or PROKKA_02588 or PROKKA_02772 or PROKKA_00377) and PROKKA_00091 and PROKKA_02657.

Genes: PROKKA_03462, PROKKA_00604, PROKKA_03267, PROKKA_02588, PROKKA_02772, PROKKA_00377, PROKKA_00091, PROKKA_02657